Reaction: PMF (MNXM01) [side 1] + cis-aconitate (MNXM1092518) [side 1] + succinate (MNXM25) [side 2] = PMF (MNXM01) [side 2] + cis-aconitate (MNXM1092518) [side 2] + succinate (MNXM25) [side 1]
Mass and charge balanced. Transport between compartments.

The same reaction in each source database:
- BiGG: Succinate [cytosol] + H+ [mitochondrion] + Cis-aconitate(3-); (1Z)-prop-1-ene-1,2,3-tricarboxylat [mitochondrion] = H+ [cytosol] + Succinate [mitochondrion] + Cis-aconitate(3-); (1Z)-prop-1-ene-1,2,3-tricarboxylat [cytosol]
- VMH: h [cytosol] + Succinate [mitochondrion] + cis-aconitate(3-) [cytosol] => h [mitochondrion] + Succinate [cytosol] + cis-aconitate(3-) [mitochondrion]

Names: Mitochondrial Carrier (MC)
EC numbers: 2.A.29.7.2
Source identifiers: BiGG r2390, VMH r2390
MetaNetX MNXR106270
